Protein lipoylation via endogenous pathway in Burkholderia vietnamiensis (strain G4 / LMG 22486) (Burkholderia cepacia (strain R1808))

Class: Protein modification

Sub-pathway: protein N(6)-(lipoyl)lysine from octanoyl-[acyl-carrier-protein]
Step 1 of 2: Octanoyltransferase, gene lipB (Bcep1808_2984), UniProt A4JI72, EC 2.3.1.181
  octanoyl-[ACP] + L-lysyl-[protein] = N(6)-octanoyl-L-lysyl-[protein] + holo-[ACP] + H(+) [RHEA:17665]
  Location: Cytoplasm
  Evidence for the pathway: by sequence model
